Regulated entity: ANKS4B
Type: protein
Organism: Homo sapiens
Identifier: Q8N8V4
Protein name: Ankyrin repeat and SAM domain-containing protein 4B

Curated causal relations that act on it:
- SMURF1 (E3 ubiquitin-protein ligase SMURF1) acts, with unknown effect, on ANKS4B by ubiquitination.
  Evidence (PMID 20804422; in vitro): Recombinant proteins were used to profile substrate ubiquitination by the Smurf1 ubiquitin ligase on a global scale using protein microarrays. T Proteins ubiquitinated on the protein microarray were confirmed as potential substrates of the Smurf1 activity using an off chip in vitro ubiquitination assay.